UMP biosynthesis via de novo pathway in Escherichia coli (strain K12 / DH10B)

Class: Pyrimidine metabolism

Sub-pathway: (S)-dihydroorotate from bicarbonate
Step 2 of 3: Aspartate carbamoyltransferase catalytic subunit, gene pyrB (ECDH10B_4440), UniProt B1XEM6, EC 2.1.3.2
  carbamoyl phosphate + L-aspartate = N-carbamoyl-L-aspartate + phosphate + H(+) [RHEA:20013]
  Function: Catalyzes the condensation of carbamoyl phosphate and aspartate to form carbamoyl aspartate and inorganic phosphate, the committed step in the de novo pyrimidine nucleotide biosynthesis pathway.
  Evidence for the pathway: by sequence model
Step 3 of 3: Dihydroorotase, gene pyrC (ECDH10B_1133), UniProt B1X9H5, EC 3.5.2.3
  (S)-dihydroorotate + H2O = N-carbamoyl-L-aspartate + H(+) [RHEA:24296]
  Cofactors: Zn(2+)
  Evidence for the pathway: by sequence model

Sub-pathway: orotate from (S)-dihydroorotate (quinone route)
Step 1 of 1: Dihydroorotate dehydrogenase (quinone), gene pyrD (ECDH10B_1015), UniProt B1X8P9, EC 1.3.5.2
  (S)-dihydroorotate + a quinone = orotate + a quinol [RHEA:30187]
  Cofactors: FMN
  Location: Cell membrane; Peripheral membrane protein
  Function: Catalyzes the conversion of dihydroorotate to orotate with quinone as electron acceptor.
  Evidence for the pathway: by sequence model

Sub-pathway: UMP from orotate
Step 1 of 2: Orotate phosphoribosyltransferase, gene pyrE (ECDH10B_3824), UniProt B1X976, EC 2.4.2.10
  orotidine 5'-phosphate + diphosphate = orotate + 5-phospho-alpha-D-ribose 1-diphosphate [RHEA:10380]
  Cofactors: Mg(2+)
  Evidence for the pathway: by sequence model
Step 2 of 2: Orotidine 5'-phosphate decarboxylase, gene pyrF (ECDH10B_1398), UniProt B1XBN2, EC 4.1.1.23
  orotidine 5'-phosphate + H(+) = UMP + CO2 [RHEA:11596]
  Evidence for the pathway: by sequence model
